Reaction: 2-Hydroxymuconate semialdehyde + CO2 <=> 3-Carboxy-2-hydroxymuconate semialdehyde
KEGG reaction R02763

## Equation
2-Hydroxymuconate semialdehyde + CO2 <=> 3-Carboxy-2-hydroxymuconate semialdehyde

## Compounds
  CO2 (C00011, CO2)
  2-Hydroxymuconate semialdehyde (C00682, C6H6O4)
  3-Carboxy-2-hydroxymuconate semialdehyde (C04480, C7H6O6)

## Substrate-product pairs
  2-Hydroxymuconate semialdehyde / 3-Carboxy-2-hydroxymuconate semialdehyde (RC00779)

## Pathways
  Benzoate degradation (map00362)
  Microbial metabolism in diverse environments (map01120)

## Enzymes
  (EC 4.1.1.-)

## Orthologs
  HCOMODA/2-hydroxy-3-carboxy-muconic semialdehyde decarboxylase (cmtD, dhbB, K10622)

## Comment
  2-hydroxy-3-carboxy-muconic semialdehyde decarboxylase

## References
  Marin M et al. Degradation of 2,3-dihydroxybenzoate by a novel meta-cleavage pathway. J Bacteriol 194:3851-60 (2012) PMID:22609919
